MYOD/E2-2
Type: complex
Organism: Homo sapiens
Identifier: SIGNOR-C129
Members: MYOD1, TCF4

Curated causal relations that act on it:
1. ID1 (DNA-binding protein inhibitor ID-1) down-regulates the activity of MYOD/E2-2 (complex) by binding.
  Evidence (PMID 9242638; Mus musculus, C3H10T1/2 cell; 2): All three Ids bound with high affinity to E proteins .Each Id was able to disrupt the ability of E protein-MyoD complexes to transactivate from a muscle creatine kinase reporter construct in vivo.
2. ID2 (DNA-binding protein inhibitor ID-2) down-regulates the activity of MYOD/E2-2 (complex) by binding.
  Evidence (PMID 9242638; Mus musculus, C3H10T1/2 cell; 2): All three Ids bound with high affinity to E proteins .Each Id was able to disrupt the ability of E protein-MyoD complexes to transactivate from a muscle creatine kinase reporter construct in vivo.
3. ID3 (DNA-binding protein inhibitor ID-3) down-regulates the activity of MYOD/E2-2 (complex) by binding.
  Evidence (PMID 9242638; Mus musculus; 2): All three Ids bound with high affinity to E proteins .Each Id was able to disrupt the ability of E protein-MyoD complexes to transactivate from a muscle creatine kinase reporter construct in vivo.
4. MYOD1 (Myoblast determination protein 1) is a component of MYOD/E2-2 (complex).
  Evidence (PMID 16847330; Homo sapiens; 2): The MyoD family of basic helix-loop-helix transcription factors function as heterodimers with members of the E-protein family to induce myogenic gene activation.
5. TCF4 (Transcription factor 4) is a component of MYOD/E2-2 (complex).
  Evidence (PMID 16847330; Homo sapiens; 2): The MyoD family of basic helix-loop-helix transcription factors function as heterodimers with members of the E-protein family to induce myogenic gene activation.